Pirt (MGI:MGI:2443635)
Organism: Mus musculus
Type: Gene Ontology causal activity model

Annotated activities:
- Pirt acts causally upstream of or within positive regulation of cation channel activity (occurs in dorsal root ganglion) [mutant phenotype: PMID 18455988]
- Pirt acts causally upstream of or within positive regulation of cation channel activity (input Trpv1) [mutant phenotype: PMID 18455988]
- Pirt acts causally upstream of or within response to heat [mutant phenotype: PMID 18455988]
- Pirt acts causally upstream of or within obsolete inositol phosphate-mediated signaling [direct assay: PMID 18455988]
- Pirt acts causally upstream of or within behavioral response to pain (input capsaicin) [mutant phenotype: PMID 18455988]
- Pirt has phosphatidylinositol bisphosphate binding [direct assay: PMID 18455988]
- Pirt has phosphatidylinositol-3,4,5-trisphosphate binding [direct assay: PMID 18455988]
- Pirt has transmembrane transporter binding; input Trpv1 [physical interaction: PMID 18455988]
Other statements:
- Pirt (located in plasma membrane) [direct assay: PMID 18455988]